Organism: Homo sapiens
Source: DIANA-TarBase

Experimentally supported targets (85):
- ABCF2 (ATP binding cassette subfamily F member 2)
- ACKR3 (atypical chemokine receptor 3)
- ACVR1 (activin A receptor type 1)
- ADGRD1 (adhesion G protein-coupled receptor D1)
- ANKRD17 (ankyrin repeat domain 17)
- ANKRD52 (ankyrin repeat domain 52)
- ASB1 (ankyrin repeat and SOCS box containing 1)
- AXL (AXL receptor tyrosine kinase)
- B4GALT1 (beta-1,4-galactosyltransferase 1)
- C6orf62 (chromosome 6 open reading frame 62)
- CD276 (CD276 molecule)
- CDKAL1 (CDKAL1 threonylcarbamoyladenosine tRNA methylthiotransferase)
- CEMIP (cell migration inducing hyaluronidase 1)
- DCN (decorin)
- DNMT1 (DNA methyltransferase 1)
- DYNC1LI2 (dynein cytoplasmic 1 light intermediate chain 2)
- EGR1 (early growth response 1)
- EXOC7 (exocyst complex component 7)
- FBN1 (fibrillin 1)
- FGF5 (fibroblast growth factor 5)
- FLII (FLII actin remodeling protein)
- GANAB (glucosidase II alpha subunit)
- GARS1 (glycyl-tRNA synthetase 1)
- GNAI2 (G protein subunit alpha i2)
- GOLGA3 (golgin A3)
- GORASP2 (golgi reassembly stacking protein 2)
- GPX4 (glutathione peroxidase 4)
- GTPBP2 (GTP binding protein 2)
- H2AC11 (H2A clustered histone 11)
- HK1 (hexokinase 1)
- HUWE1 (HECT, UBA and WWE domain containing E3 ubiquitin protein ligase 1)
- INO80E (INO80 complex subunit E)
- IQGAP1 (IQ motif containing GTPase activating protein 1)
- KANK2 (KN motif and ankyrin repeat domains 2)
- KBTBD2 (kelch repeat and BTB domain containing 2)
- KIF22 (kinesin family member 22)
- LMNA (lamin A/C)
- LOXL2 (lysyl oxidase like 2)
- LTBP1 (latent transforming growth factor beta binding protein 1)
- MAP4 (microtubule associated protein 4)
- MCM4 (minichromosome maintenance complex component 4)
- MGLL (monoglyceride lipase)
- MYO1B (myosin IB)
- NCOA1 (nuclear receptor coactivator 1)
- NOC3L (NOC3 like DNA replication regulator)
- NOTCH2 (notch receptor 2)
- NRROS (negative regulator of reactive oxygen species)
- PA2G4 (proliferation-associated 2G4)
- PCDHGC3 (protocadherin gamma subfamily C, 3)
- PI4KA (phosphatidylinositol 4-kinase alpha)
- PIGO (phosphatidylinositol glycan anchor biosynthesis class O)
- PIP4K2A (phosphatidylinositol-5-phosphate 4-kinase type 2 alpha)
- PLEC (plectin)
- PPFIA1 (PPFI scaffold protein A1)
- PPP1R18 (protein phosphatase 1 regulatory subunit 18)
- PRPF8 (pre-mRNA processing factor 8)
- PSD3 (pleckstrin and Sec7 domain containing 3)
- RAB7A (RAB7A, member RAS oncogene family)
- RAVER1 (ribonucleoprotein, PTB binding 1)
- RERE (arginine-glutamic acid dipeptide repeats)
- RGMB (repulsive guidance molecule BMP co-receptor b)
- RIF1 (replication timing regulatory factor 1)
- SCD (stearoyl-CoA desaturase)
- SEC23A (SEC23 homolog A, COPII component)
- SEPHS2 (selenophosphate synthetase 2)
- SERPINE1 (serpin family E member 1)
- SLC38A2 (solute carrier family 38 member 2)
- SMOX (spermine oxidase)
- SNU13 (small nuclear ribonucleoprotein 13)
- SON (SON DNA and RNA binding protein)
- SPTBN1 (spectrin beta, non-erythrocytic 1)
- SRGAP2 (SLIT-ROBO Rho GTPase activating protein 2)
- SUB1 (SUB1 regulator of transcription)
- SYNE3 (spectrin repeat containing nuclear envelope family member 3)
- TAOK1 (TAO kinase 1)
- TAX1BP1 (Tax1 binding protein 1)
- TIMP2 (TIMP metallopeptidase inhibitor 2)
- TPBG (trophoblast glycoprotein)
- TPD52L2 (TPD52 like 2)
- TUBB4B (tubulin beta 4B class IVb)
- UBTD1 (ubiquitin domain containing 1)
- WDFY3 (WD repeat and FYVE domain containing 3)
- WDR1 (WD repeat domain 1)
- WNK1 (WNK lysine deficient protein kinase 1)
- ZNFX1 (zinc finger NFX1-type containing 1)

microRNA: hsa-miR-541-3p
